HDAC1: innate immunity interactions
Curated in InnateDB. Organism: Homo sapiens.

HDAC1 physically associates with FOS promoter (physical association; FOS DNA). chromatin immunoprecipitation assay, T cell, peripheral blood mononuclear cell, PMID 17056544
HDAC1 physically associates with IGHE promoter (physical association; IGHE DNA). chromatin immunoprecipitation assay, B cell, peripheral blood mononuclear cell, PMID 20926124
HDAC1 physically associates with IL2 promoter (physical association; IL2 DNA). chromatin immunoprecipitation assay, T cell, T-lymphocyte cell line, PMID 17056544
HDAC1 physically associates with IL2 promoter (physical association; IL2 DNA). chromatin immunoprecipitation assay, T cell, peripheral blood mononuclear cell, PMID 17056544
HDAC1 physically associates with IL2 promoter (physical association; IL2 DNA). chromatin immunoprecipitation assay, T cell, peripheral blood, PMID 21976679
HDAC1 physically associates with MMP9 promoter (physical association; MMP9 DNA). chromatin immunoprecipitation assay, epithelial cell, connective tissue, PMID 22879913
NR3C1 physically associates with HDAC1 (physical association). anti tag coimmunoprecipitation, epithelial cell, embryonic kidney cell line, PMID 18028994
RB1 physically associates with HDAC1 (physical association). anti bait coimmunoprecipitation, T cell, T-lymphocyte cell line, PMID 9468139
SUZ12 physically associates with HDAC1 (physical association). anti bait coimmunoprecipitation, epithelial cell, prostate gland, PMID 24457600